Increase, Oxidative Stress / Activation, PMK-1 P38 MAPK leads to Increased, DNA Damage-Repair
Key event relationship 1362, AOP-Wiki
Upstream event: Increase, Oxidative Stress / Activation, PMK-1 P38 MAPK
Downstream event: Increased, DNA Damage-Repair

Part of:
- NADPH oxidase and P38 MAPK activation leading to reproductive failure in Caenorhabditis elegans (AOP 207)